Variant: TLR4 mutation
KEGG variant 7099v1, Homo sapiens
Type: Gain of function
Gene: TLR4  toll like receptor 4

Variations:
mutations; OmimVar: 603030

Networks:
TLR signaling (nt06517)
Necroptosis (nt06527)

Diseases:
Age-related macular degeneration (H00821)

References:
Zareparsi S et al. Toll-like receptor 4 variant D299G is associated with susceptibility to age-related macular degeneration. Hum Mol Genet 14:1449-55 (2005) doi:10.1093/hmg/ddi154
